SynGO synapse annotation of Ppp2r1a
Organism: Mus musculus
Type: Gene Ontology causal activity model
Rationale: The supplemental table S1 contains 1264 proteins identified in the PSD preparation (Synaptic junctional protein preparation). PP2A subunit A isoform R1-alpha was found as 2AAA_MOUSE,. Experimental description: Briefly adult mouse brains (2-16 months, 20 animals, 10 g wet weight) were homogenized ... p. 915
Gene products: Ppp2r1a

Annotated activities:
1. activity of Ppp2r1a [cell fractionation, mass spectrometry: PMID 16452087]
   occurs in: synapse (part of brain) [PMID 16452087]